MNXR183020: reaction in the MetaNetX namespace

Reaction: CMP (MNXM1103302) + GT3 (MNXM163403) = CMP-N-acetyl-beta-neuraminate (MNXM1103953) + a ganglioside GD3 (d18:1(4E)) (MNXM730360)
Not balanced or not checked.

The same reaction in each source database:
- ModelSEED rxn39548: CMP-N-acetylneuraminate + GD3 = CMP + GT3
